Reaction: arachidonate:oxygen 5-oxidoreductase
KEGG reaction R01595

Equation:
Arachidonate + Oxygen <=> 5(S)-HPETE

Compounds:
  Oxygen (C00007, O2)
  Arachidonate (C00219, C20H32O2)
  5(S)-HPETE (C05356, C20H32O4)

Substrate-product pairs:
  Arachidonate / 5(S)-HPETE (RC00561)

Pathways:
  Arachidonic acid metabolism (map00590)
  Metabolic pathways (map01100)

Enzymes:
  arachidonate 5-lipoxygenase (EC 1.13.11.34)

Orthologs:
  arachidonate 5-lipoxygenase (ALOX5, K00461): human ALOX5

Comment:
  the first step of two-step reaction (see R08527, R01595+R03058)
  subsequently R03058

Cross-references:
  RHEA: 17488
